MNXR186633: reaction in the MetaNetX namespace

Reaction: alpha-D-ribofuranose 5-phosphate (MNXM1363910) + H2O (WATER) = 2 H(+) (MNXM1) + beta-D-ribopyranose (MNXM732914) + phosphate (MNXM9)
Mass and charge balanced.
Compounds:
- alpha-D-ribofuranose 5-phosphate (MNXM1363910; chebi:18189), C5H11O8P, charge 0, SMILES O=P(O)(O)OC[C@H]1O[C@H](O)[C@H](O)[C@@H]1O
- H2O (WATER; mnx:WATER), H2O, charge 0, SMILES [H]O[H]
- H(+) (MNXM1; mnx:PROTON), H, charge 1, SMILES [H+]
- beta-D-ribopyranose (MNXM732914; chebi:27476), C5H10O5, charge 0, SMILES O[C@@H]1[C@H](O)[C@H](O)CO[C@H]1O
- phosphate (MNXM9; chebi:43474), HO4P, charge -2, SMILES [H]OP(=O)([O-])[O-]

The same reaction in each source database:
- ModelSEED rxn46002: H2O + ribose-5-phosphate = Phosphate + Ribose
